cholesterol oxidase (EC 1.1.3.-): catalytic mechanism

Cholesterol oxidase catalyses the oxidation and isomerisation of cholesterol to form cholest-4-en-3-one using FAD as a cofactor. The two forms of the enzyme found in Brevibacterium BCO1 and BCO2 do not show any structural or sequence homology, despite carrying out the same reaction. As a result their mechanisms are believed to be different. Study of the enzymes that degrade cholesterol is clearly of great relevance to medicine due to the role of the steroid in cardiovascular disease.
Reference protein: Q7SID9
Reaction: cholesterol (CHEBI:16113) + dioxygen (CHEBI:15379) => hydrogen peroxide (CHEBI:16240) + cholest-4-en-3-one (CHEBI:16175)

Mechanism proposal 1 (rating 3 of 3): The enzyme is able to carry out three interrelated reactions. First, in the oxidative half reaction, hydride transfer from the C3 of the steroid to N5 of FAD, with deprotonation of the 3C OH by Glu 475 oxidises cholesterol to form cholest-3-one. The proton is transferred to Glu 311, to allow Glu 475 to abstract a proton from the 4C and add it to the 6C to isomerise the cholest-3-one to cholest-4-en-3-one. Meanwhile, in the reductive half reaction, the reduced FAD, stabilised by contacts with Arg 477, transfers a hydride to a dioxygen molecule, which is protonated by Glu 311, forming H2O2.
Step 1. In the oxidative half reaction the hydroxyl group of the substrate is deprotonated by Glu475 and a hydride is transferred from C3 of the steroid to N5 of FAD. Cholest-3-one is formed.
Step 2. Glu311 abstracts a proton from Glu475.
Step 3. Glu475 abstracts a proton from C4 of the oxidised intermediate.
Step 4. The proton abstracted by Glu475 is transferred to C6 to isomerise cholest-3-one to the product, cholest-4-en-3-one.
Step 5. In the reductive half reaction FADH- transfers a hydride to a dioxygen molecule which is simultaneously protonated by Glu311, forming H2O2 and restoring the active site.
Chemical components: native state of cofactor regenerated, overall product formed, native state of enzyme regenerated, hydride transfer, overall reactant used, proton transfer
References: Oxygen Access to the Active Site of Cholesterol Oxidase through a Narrow Channel Is Gated by an Arg-Glu Pair (PMID:11397813); Crystal structure of cholesterol oxidase complexed with a steroid substrate: Implications for flavin adenine dinucleotide dependent alcohol oxidases (PMID:8218217); Structural and kinetic analyses of the H121A mutant of cholesterol oxidase. (PMID:16856877); Cholesterol oxidase: biochemistry and structural features (PMID:19843169)

Catalytic residues:
- His69 (His121 in PDB 1i19 chain B, CATH 3.30.43.10): alter redox potential, covalently attached
- Glu423 (Glu475 in PDB 1i19 chain B, CATH 3.40.462.10): proton acceptor, proton donor
- Arg425 (Arg477 in PDB 1i19 chain B, CATH 3.40.462.10): electrostatic stabiliser
- Glu259 (Glu311 in PDB 1i19 chain B, CATH 3.40.462.10): proton acceptor, proton donor
